# chymotrypsin C
KEGG ortholog K01311
Symbol: CTRC
EC: 3.4.21.2

[Genes in model organisms]
* Homo sapiens (human): CTRC
* Mus musculus (house mouse): Ctrc
* Rattus norvegicus (rat): Ctrc
